CD44 (Homo sapiens): relations recorded in PhosphoSitePlus

CD44 has its phosphorylation controlled by CAMK2A [PMID 1281449, 9580567, 11463356, 12032545, 16785995, 17081983 and 41 more]; PRKACA [PMID 16785995, 18578522, 20071362, 20164059, 20886841, 21712546 and 9 more]; PRKCA [PMID 12032545, 22865879, 37218130].